# Genitourinary Neoplasms
Organism: Homo sapiens
Source: DisGeNet, disease

Members (3):
1. CDKN2A, TP53, WNT7A